# GATA5 (GATA binding protein 5)

Organism: Homo sapiens
Source: CollecTRI
Content: signed transcription factor to target gene interactions collected from curated and text-mined resources

Activated targets (11):
- MUC5B (mucin 5B, oligomeric mucus/gel-forming): ExTRI, NTNU curated; PMID 14986113, 21126317
- TNNC1 (troponin C1, slow skeletal and cardiac type): ExTRI, NTNU curated; PMID 9119112
- PGR (progesterone receptor): ExTRI, NTNU curated; PMID 16452193
- MYL3 (myosin light chain 3): ExTRI, NTNU curated; PMID 11397003
- NPPA (natriuretic peptide A): ExTRI, GEREDB; PMID 10567378
- SOX17 (SRY-box transcription factor 17): GEREDB; PMID 11092818
- NKX2-5 (NK2 homeobox 5): GEREDB; PMID 10580005, 11397003
- SLC5A1 (solute carrier family 5 member 1): ExTRI, GEREDB, NTNU curated, TRRUST; PMID 18656622
- TBX20 (T-box transcription factor 20): GOA; PMID 21633169
- MUC4 (mucin 4, cell surface associated): ExTRI, GEREDB; PMID 14986113
- MUC2 (mucin 2, oligomeric mucus/gel-forming): ExTRI, GEREDB; PMID 14986113

Targets with no sign in the literature, counted as activated by default (17):
- CDH13 (cadherin 13): ExTRI; PMID 23438850
- CDC5L (cell division cycle 5 like): ExTRI; PMID 9119112
- MUC17 (mucin 17, cell surface associated): ExTRI; PMID 14986113
- GATA5 (GATA binding protein 5): ExTRI; PMID 17912029, 22625849
- NELFE (negative elongation factor complex member E): ExTRI; PMID 9119112
- MUC6 (mucin 6, oligomeric mucus/gel-forming (gene/pseudogene)): ExTRI; PMID 14986113
- MGMT (O-6-methylguanine-DNA methyltransferase): ExTRI; PMID 17167178
- MYH7 (myosin heavy chain 7): ExTRI; PMID 10212267
- RHD (Rh blood group D antigen): ExTRI; PMID 18259093
- LCT (lactase): ExTRI, NTNU curated, TFactS; PMID 12011060, 15178553
- CTNND1 (catenin delta 1): ExTRI; PMID 16198294
- SLC9A3 (solute carrier family 9 member A3): ExTRI; PMID 12464626
- GNRH1 (gonadotropin releasing hormone 1): GEREDB; PMID 18259093
- TTF1 (transcription termination factor 1): ExTRI; PMID 9915795
- RASSF1 (Ras association domain family member 1): ExTRI; PMID 17167178
- FABP1 (fatty acid binding protein 1): ExTRI; PMID 14715527, 16603485
- APC (APC regulator of Wnt signaling pathway): ExTRI; PMID 17167178
